Reaction: L-methionine residue + Ox-Thioredoxin + H2O = H(+) + L-methionine (S)-S-oxide residue + Red-Thioredoxin
Mass and charge balanced.
Compounds:
- L-methionine residue (MNXM1928; chebi:16044), C5H9NOS*2, charge 0, SMILES [*]N[C@@H](CCSC)C([*])=O
- Ox-Thioredoxin (MNXM729080; seedM:cpd27735), C10H13N4O4S2*4, charge 1, SMILES [*][NH2+]C1CSSCC(C([*])=O)NC(=O)C([*])NC(=O)C([*])NC1=O
- H2O (WATER; mnx:WATER), H2O, charge 0, SMILES [H]O[H]
- H(+) (MNXM1; mnx:PROTON), H, charge 1, SMILES [H+]
- L-methionine (S)-S-oxide residue (MNXM730584; chebi:44120), C5H9NO2S*2, charge 0, SMILES [*]N[C@@H](CC[S@](C)=O)C([*])=O
- Red-Thioredoxin (MNXM741336; seedM:cpd28060), C10H14N4O4S2*4, charge 0, SMILES [*][NH2+]C(C[S-])C(=O)NC([*])C(=O)NC([*])C(=O)NC(CS)C([*])=O

The same reaction in each source database:
- ModelSEED: H2O + Ox-Thioredoxin + Protein-L-methionine = Red-Thioredoxin + Protein-L-methionine-S-S-oxides

Names: peptide-methionine (S)-S-oxide reductase
EC numbers: 1.8.4.11 (peptide-methionine (S)-S-oxide reductase)
Source identifiers: ModelSEED rxn45654
MetaNetX MNXR186422
